EC 4.1.1.63: protocatechuate decarboxylase (BRENDA)
Reaction: 3,4-dihydroxybenzoate = catechol + CO2
Class: Lyases > Carbon-carbon lyases > Carboxy-lyases
Synonyms: 3,4-Dihydrobenzoate decarboxylase, 3,4-dihydroxybenzoate decarboxylase, Decarboxylase, protocatechuate
KEGG pathways: Benzoate degradation

Protein:
- Rhodopseudomonas sp., Enterobacter cloacae, Enterobacter cloacae P241 [Grant 1969, Yoshida 2010, Pugh 2014]
- Aerobacter aerogenes; Klebsiella aerogenes [Grant 1969]
- Clostridium hydroxybenzoicum, JW/Z-1T; Sedimentibacter hydroxybenzoicus [He 1996]
- B9A9M6; Klebsiella pneumoniae subsp. pneumoniae [Sonoki 2014]
- ECL_01944 (A0A0H3CJN8); Enterobacter cloacae subsp. cloacae, Enterobacter cloacae subsp. cloacae DSM 30054 [Johnson 2016]

Substrates and products:
- 3,4-Dihydroxybenzoate -> Catechol + CO2; Klebsiella aerogenes, Rhodopseudomonas sp., Sedimentibacter hydroxybenzoicus [Grant 1969, He 1996]
- 3,4-Dihydroxybenzoate -> Catechol + CO2 (28% conversion after 14 h at 30°C); Enterobacter cloacae, Enterobacter cloacae P241 [Yoshida 2010]
- Catechol + CO2 -> 3,4-Dihydroxybenzoate; Sedimentibacter hydroxybenzoicus [He 1996]
- catechol + KHCO3 -> 3,4-dihydroxybenzoate (28% conversion after 14 h at 30°C); Enterobacter cloacae, Enterobacter cloacae P241 [Yoshida 2010]

Inhibitors (-):
- 2,3,4-Trihydroxybenzoate; Sedimentibacter hydroxybenzoicus [He 1996]
- 3,4,5-Trihydroxybenzoate; Sedimentibacter hydroxybenzoicus [He 1996]
- Avidin; Sedimentibacter hydroxybenzoicus [He 1996]
- HgCl2; Sedimentibacter hydroxybenzoicus [He 1996]
- hydroxylamine; Sedimentibacter hydroxybenzoicus [He 1996]
- NaBH4; Sedimentibacter hydroxybenzoicus [He 1996]
- ZnSO4; Sedimentibacter hydroxybenzoicus [He 1996]

KM:
- 0.59 mM for 3,4-dihydroxybenzoate; Sedimentibacter hydroxybenzoicus [He 1996]

kcat:
- 90 s-1 for 3,4-dihydroxybenzoate; Sedimentibacter hydroxybenzoicus [He 1996]

Specific activity:
- 20.6 µmol/min/mg; Sedimentibacter hydroxybenzoicus [He 1996]

Expression:
- up-regulated (3,4-dihydroxybenzoate decarboxylase in Enterobacter cloacae P241 is induced by adding 3,4-dihydroxybenzoic acid, 3-hydroxybenzoic acid, 3,4,5-trihydroxybenzoic acid or 4-acetamidobenzoic acid to the culture medium); Enterobacter cloacae [Yoshida 2010]

Subunits:
- pentamer (5 * 57000, SDS-PAGE); Sedimentibacter hydroxybenzoicus [He 1996]

Molecular weight:
- 270000 Da (non-denaturing gradient PAGE); Sedimentibacter hydroxybenzoicus [He 1996]
- 57000 Da (5 * 57000, SDS-PAGE); Sedimentibacter hydroxybenzoicus [He 1996]

pH optimum:
- 7 (under anaerobic conditions, both directions); Sedimentibacter hydroxybenzoicus [He 1996]

Temperature optimum:
- 50 °C; Sedimentibacter hydroxybenzoicus [He 1996]

pH stability:
- 6.5-9.5 (25°C, 2 h, stable); Sedimentibacter hydroxybenzoicus [He 1996]

Thermal stability:
- 11-50 °C (pH 7.0, relatively stable); Sedimentibacter hydroxybenzoicus [He 1996]
- 25 °C (pH 6.5-9.5, 2 h, stable); Sedimentibacter hydroxybenzoicus [He 1996]
- 55 °C (half-life: 1.5 h); Sedimentibacter hydroxybenzoicus [He 1996]

Stability:
- addition of 5 mM dithiothreitol and 20 mM Na2S2O3 to a cell-free extract stabilizes the enzyme; Enterobacter cloacae [Yoshida 2010]

Storage:
- 4°C, cell-free extract in the absence of sulfhydryl-protecting reagents, 2 h, 50% loss of activity; Enterobacter cloacae [Yoshida 2010]

Oxidation stability:
- oxygen sensitive. 50% loss of activity after 10 min at 25°C, when exposed to air; Sedimentibacter hydroxybenzoicus [He 1996]

Application:
- synthesis (engineering of Pseudomonas putida KT2440 to produce muconate from either aromatic molecules or sugars. Coexpression of protocatechuate decarboxylase and associated proteins reduces protocatechuate accumulation and enhances muconate production relative to strains expressing the protocatechuate decarboxylase alone. In bioreactor experiments, coexpression increases the specific productivity of muconate from the lignin monomer p-coumarate by 50% and results in a titer of >15 g/l. In strains engineered to produce muconate from glucose, coexpression more than triples the titer, yield, productivity, and specific productivity, with the best strain producing 4.92±0.48 g/l muconate); Enterobacter cloacae subsp. cloacae [Johnson 2016]
- synthesis (increase in protocatechuate decarboxylase activity in Escherichia coli through enhanced expression of both protocatechuate decarboxylase AroYand kpdB encoding the B-subunit of 4-hydroxybenzoate decarboxylase. This permits expression of protocatechuate decarboxylase activity at a level approximately 14fold greater than the strain with aroY only. The expression level of AroY increases, apparently as a function of the coexpression of AroY and KpdB); Klebsiella pneumoniae subsp. pneumoniae [Sonoki 2014]
- synthesis (production of the 4-hydroxybenzoate, protocatechuate, and catechol in Escherichia coli. To enhance endogenous biosynthesis of 4-hydroxybenzoate, native chorismate pyruvate lyase ubiC is overexpressed. 4-Hydroxybenzoate is converted to protocatechuate by hydroxylase pobA from Pseudomonas aeruginosa. Catechol is produced by the additional coexpression of protocatechuate decarboxylase from Enterobacter cloacae. Systematic expression of appropriate pathway elements in phenylalanine overproducing Escherichia coli enables initial titers of 32, 110, and 81 mg/l for 4-hydroxybenzoate, protocatechuate, and catechol, respectively. Disruption of chorismate mutase/prephenate dehydratase (pheA) to preserve endogenous chorismate then allows maximum titers of 277, 454, and 451 mg/l, respectively, at glucose yields of 5.8, 9.7, and 14.3% of their respective theoretical maxima); Enterobacter cloacae [Pugh 2014]

Names used:
- 3,4-dihydroxybenzoate decarboxylase; Enterobacter cloacae [Yoshida 2010]
- AroY; Klebsiella pneumoniae subsp. pneumoniae [Sonoki 2014]
- ECL_01944; Enterobacter cloacae subsp. cloacae [Johnson 2016]

References:
[Grant 1969] Grant, D.J.W.; Patel, J.C. The non-oxidative decarboxylation of p-hydroxybenzoic acid, gentisic acid, protocatechuic acid and gallic acid by Klebsiella aerogenes (Aerobacter aerogenes) (1969), Antonie van Leeuwenhoek, 35, 325-343.
[He 1996] He, Z.; Wiegel, J. Purification and characterization of an oxygen-sensitive reversible 3,4-dihydroxybenzoate decarboxylase from Clostridium hydroxybenzoicum (1996), J. Bacteriol., 178, 3539-3543.
[Yoshida 2010] Yoshida, T.; Inami, Y.; Matsui, T.; Nagasawa, T. Regioselective carboxylation of catechol by 3,4-dihydroxybenzoate decarboxylase of Enterobacter cloacae P (2010), Biotechnol. Lett., 32, 701-705.
[Sonoki 2014] Sonoki, T.; Morooka, M.; Sakamoto, K.; Otsuka, Y.; Nakamura, M.; Jellison, J.; Goodell, B. Enhancement of protocatechuate decarboxylase activity for the effective production of muconate from lignin-related aromatic compounds (2014), J. Biotechnol., 192, 71-77 .
[Johnson 2016] Johnson, C.W.; Salvachua, D.; Khanna, P.; Smith, H.; Peterson, D.J.; Beckham, G.T. Enhancing muconic acid production from glucose and lignin-derived aromatic compounds via increased protocatechuate decarboxylase activity (2016), Metab. Eng. Commun., 3, 111-119 .
[Pugh 2014] Pugh, S.; McKenna, R.; Osman, M.; Thompson, B.; Nielsen, D. Rational engineering of a novel pathway for producing the aromatic compounds p-hydroxybenzoate, protocatechuate, and catechol in Escherichia coli (2014), Process Biochem., 49, 1843-1850 .